MNXR153903: Transport of 3, 5-Diiodo-L-Tyrosine

Reaction: Na(+) [side 1] + 3,5-diiodo-L-tyrosine [side 2] = Na(+) [side 2] + 3,5-diiodo-L-tyrosine [side 1]
Mass and charge balanced. Transport between compartments.
Compounds:
- Na(+) (MNXM27; chebi:29101), Na, charge 1, SMILES [Na+]
- 3,5-diiodo-L-tyrosine (MNXM730786; chebi:57506), C9H8I2NO3, charge -1, SMILES [NH3+][C@@H](CC1=CC(I)=C([O-])C(I)=C1)C(=O)[O-]

The same reaction in each source database:
- BiGG 35DIODTYRte (Transport of 3, 5-Diiodo-L-Tyrosine): Sodium [cytosol] + 3,5-Diiodo-L-tyrosine [extracellular] = Sodium [extracellular] + 3,5-Diiodo-L-tyrosine [cytosol]
- VMH 35DIODTYRte: Sodium [extracellular] + 3,5-diiodo-L-tyrosine [cytosol] => Sodium [cytosol] + 3,5-diiodo-L-tyrosine [extracellular]
